MNXR122298: RXN-8387.c

Reaction: bergaptol (MNXM3925) + NADP(+) (MNXM5) + H2O (WATER) = psoralen (MNXM4091) + O2 (MNXM735438) + NADPH (MNXM738702)
Mass and charge balanced.
Compounds:
- bergaptol (MNXM3925; chebi:77728), C11H5O4, charge -1, SMILES O=C1C=CC2=C(C=C3OC=CC3=C2[O-])O1
- NADP(+) (MNXM5; chebi:58349), C21H25N7O17P3, charge -3, SMILES NC(=O)C1=CC=C[N+]([C@@H]2O[C@H](COP(=O)([O-])OP(=O)([O-])OC[C@H]3O[C@@H](N4C=NC5=C4N=CN=C5N)[C@H](OP(=O)([O-])[O-])[C@@H]3O)[C@@H](O)[C@H]2O)=C1
- H2O (WATER; mnx:WATER), H2O, charge 0, SMILES [H]O[H]
- psoralen (MNXM4091; chebi:27616), C11H6O3, charge 0, SMILES O=C1C=CC2=CC3=C(C=C2O1)OC=C3
- O2 (MNXM735438; chebi:15379), O2, charge 0, SMILES O=O
- NADPH (MNXM738702; chebi:57783), C21H26N7O17P3, charge -4, SMILES NC(=O)C1=CN([C@@H]2O[C@H](COP(=O)([O-])OP(=O)([O-])OC[C@H]3O[C@@H](N4C=NC5=C4N=CN=C5N)[C@H](OP(=O)([O-])[O-])[C@@H]3O)[C@@H](O)[C@H]2O)C=CC1
EC numbers: 1.14.13.-

The same reaction in each source database:
- KEGG R08998: Psoralen + NADPH + Oxygen + H+ <=> Bergaptol + NADP+ + H2O
- MetaCyc RXN-8387: psoralen + NADPH + dioxygen + H+ => bergaptol + NADP+ + H2O
- ModelSEED rxn24880 (RXN-8387.c): NADPH + O2 + Ficusin = H2O + NADP + Bergaptol
- ModelSEED rxn24881 (RXN-8387.r): NADPH + O2 + Ficusin = H2O + NADP + Bergaptol
